GALNT13: pathway-derived functional interactions
Reactome functional interaction network. Organism: Homo sapiens.

GALNT13 acts on [catalysis] MUC1, MUC12, MUC13, MUC15, MUC16, MUC17, MUC19, MUC2, MUC20, MUC21, MUC3A, MUC3B, MUC4, MUC5AC, MUC5B, MUC6, MUC7, MUCL1.